NSDHL deficiency
KEGG variant 50814v1, Homo sapiens
Type: Loss of function
Gene: NSDHL  NAD(P) dependent 3-beta-hydroxysteroid dehydrogenase NSDHL

## Variations
* mutations; OmimVar: 300275

## Networks
* Cholesterol biosynthesis (nt06034)

## Diseases
* Congenital hemidysplasia with ichthyosiform nevus and limb defects (CHILD) (H00496)
* CK syndrome (H01917)

## References
* Konig A et al. Mutations in the NSDHL gene, encoding a 3beta-hydroxysteroid dehydrogenase, cause CHILD syndrome.
* McLarren KW et al. Hypomorphic temperature-sensitive alleles of NSDHL cause CK syndrome. Am J Hum Genet 87:905-14 (2010) doi:10.1016/j.ajhg.2010.11.004
